# NADH dehydrogenase [ubiquinone] 1 beta subcomplex subunit 8, mitochondrial (gene NDUFB8, UniProt O95169, HMDBP00200, locus 10q24.31); also called CI-ASHI, Complex I-ASHI, NADH-ubiquinone oxidoreductase ASHI subunit

Organism: Homo sapiens
Type: enzyme
Location: Single-pass membrane protein; Mitochondrion inner membrane; Matrix side
General function: Involved in NADH dehydrogenase activity
Specific function: Accessory subunit of the mitochondrial membrane respiratory chain NADH dehydrogenase (Complex I), that is believed not to be involved in catalysis. Complex I functions in the transfer of electrons from NADH to the respiratory chain. The immediate electron acceptor for the enzyme is believed to be ubiquinone

## Associated metabolites
NADH

## Gene Ontology
Component: cell part; organelle; membrane-bounded organelle; intracellular membrane-bounded organelle; mitochondrion; membrane part; mitochondrial membrane part; mitochondrial respiratory chain complex i
Function: catalytic activity; oxidoreductase activity; oxidoreductase activity, acting on nadh or nadph; nadh dehydrogenase activity; nadh dehydrogenase (quinone) activity; nadh dehydrogenase (ubiquinone) activity
Process: metabolic process; cellular metabolic process; generation of precursor metabolites and energy; electron transport chain; respiratory electron transport chain; mitochondrial electron transport, nadh to ubiquinone

## References
PMID 14702039, PMID 15489334, PMID 11230166, PMID 15164054, PMID 11042152, PMID 9878551, PMID 12611891, PMID 10570959